Ligand: Gm2002
Organism: Mus musculus

Receptors in cell-cell communication lists:
- Cd40 (Tumor necrosis factor receptor superfamily member 5): listed by LIANA mouse consensus